# AT5G65687, major facilitator protein (Arabidopsis thaliana)

Lipid-related gene in the LIPID MAPS Proteome Database (LMP011053). Gene ID 836697. UniProt Q6NMN6.

Alternate names: major facilitator protein
Function: Probable sphingolipid transporter that plays a central role in endosomes and/or lysosomes storage. {ECO:0000250}.
Similarity: Belongs to the major facilitator superfamily. Spinster (TC 2.A.1.49) family. {ECO:0000305}.
Subcellular Location: Late endosome membrane {ECO:0000250}; Multi- pass membrane protein {ECO:0000250}. Lysosome membrane {ECO:0000250}; Multi-pass membrane protein {ECO:0000250}.
GO process: lipid transport (IEA); transmembrane transport (IEA)
GO component: endosome (IEA); integral component of membrane (IEA); lysosome (IEA); plasma membrane (IDA)
Domains: Major facilitator superfamily; Major facilitator superfamily domain